Organism: Herminiimonas arsenicoxydans

Sub-pathway: dUMP from dCTP (dUTP route)
Step 1 of 2: dCTP deaminase, gene dcd (HEAR1080), UniProt A4G422, EC 3.5.4.13
  dCTP + H2O + H(+) = dUTP + NH4(+) [RHEA:22680]
  Function: Catalyzes the deamination of dCTP to dUTP.
  Evidence for the pathway: by sequence model
Step 2 of 2: Deoxyuridine 5'-triphosphate nucleotidohydrolase, gene dut (HEAR0842), UniProt A4G3E3, EC 3.6.1.23
  dUTP + H2O = dUMP + diphosphate + H(+) [RHEA:10248]
  Cofactors: Mg(2+)
  Function: This enzyme is involved in nucleotide metabolism: it produces dUMP, the immediate precursor of thymidine nucleotides and it decreases the intracellular concentration of dUTP so that uracil cannot be incorporated into DNA.
  Evidence for the pathway: by sequence model

Pathway: dUMP biosynthesis (pyrimidine metabolism) in Herminiimonas arsenicoxydans.
